Organism: Fusarium mesoamericanum

Member: Trichodiene synthase, gene TRI5, UniProt Q8NJA1, EC 4.2.3.6
  (2E,6E)-farnesyl diphosphate = trichodiene + diphosphate [RHEA:12052]
  Function: TS is a member of the terpene cyclase group of enzymes. It catalyzes the isomerization and cyclization of farnesyl pyro-phosphate to form trichodiene, the first cyclic intermediate in the biosynthetic pathway for trichothecenes. It serves to branch trichothecene biosynthesis from the isoprenoid pathway.

Pathway: trichothecene biosynthesis (sesquiterpene biosynthesis) in Fusarium mesoamericanum.
